# C1x-C8x:*-*:C1x+C1z-C8x+C8y; C1x-C8x:*-*:C1x+C5x-C8x+C8y; C1z-C8y:C1a-*:C1x+C1y+C2y-C8x+C1y+C8y; C5x-C8y:*-*:C1x+C2x+O5x-C8x+C8x+O1a
KEGG reaction class RC03184 (atom-type changes at the reaction centre, the different atoms and the matched atoms)

Substrate-product pairs:
- Androstenedione / Estrone
- Testosterone / Estradiol-17beta

Reactions:
- Testosterone + 3 Oxygen + 3 [Reduced NADPH---hemoprotein reductase] <=> Estradiol-17beta + Formate + 4 H2O + 3 [Oxidized NADPH---hemoprotein reductase] (R10511)
- Androstenedione + 3 Oxygen + 3 [Reduced NADPH---hemoprotein reductase] <=> Estrone + Formate + 4 H2O + 3 [Oxidized NADPH---hemoprotein reductase] (R10515)
